# Cholest-4-en-3-one
KEGG compound C00599
Also called: Cholestenone; 4-Cholesten-3-one

Properties:
- Formula: C27H44O
- Exact mass: 384.3392
- Mol weight: 384.64

Reactions:
- Cholesterol + Oxygen <=> Cholest-4-en-3-one + Hydrogen peroxide (R01459, EC 1.1.3.6)
- 5beta-Cholestan-3-one + NADP+ <=> Cholest-4-en-3-one + NADPH + H+ (R02609, EC 1.3.1.3)
- 5alpha-Cholestan-3-one + NADP+ <=> Cholest-4-en-3-one + NADPH + H+ (R02610, EC 1.3.1.22)
- Cholest-4-en-3-one + 2 Reduced ferredoxin + 2 H+ + Oxygen <=> (25S)-26-Hydroxycholest-4-en-3-one + 2 Oxidized ferredoxin + H2O (R09859, EC 1.14.15.29)
- Cholesterol + NAD+ <=> Cholest-4-en-3-one + NADH + H+ (R09920, EC 1.1.1.145, 5.3.3.1)
- Cholest-4-en-3-one + 6 Reduced ferredoxin + 6 H+ + 3 Oxygen <=> Delta4-Dafachronic acid + 6 Oxidized ferredoxin + 4 H2O (R11357, EC 1.14.15.29)
- Cholest-4-en-3-one + 2 Reduced [2Fe-2S] ferredoxin + Oxygen <=> (25R)-26-Hydroxycholest-4-en-3-one + 2 Oxidized [2Fe-2S] ferredoxin + H2O (R11358, EC 1.14.15.28)
- Cholest-4-en-3-one + 6 Reduced [2Fe-2S] ferredoxin + 3 Oxygen <=> (25R)-3-Oxocholest-4-en-26-oate + 6 Oxidized [2Fe-2S] ferredoxin + 4 H2O (R11361, EC 1.14.15.28)
- Cholest-4-en-3-one + Acceptor + H2O <=> 25-Hydroxycholest-4-en-3-one + Reduced acceptor (R12677, EC 1.17.99.10)

Pathways:
- Steroid degradation (map00984)
- Microbial metabolism in diverse environments (map01120)

Classification:
- Lipids > ST  Sterol lipids > ST01 Sterols > ST0101 Cholesterol and derivatives

Cross-references:
- CAS: 601-57-0
- PubChem: 3875
- ChEBI: 16175
- LIPIDMAPS: LMST01010015
- KNApSAcK: C00036093
- PDB-CCD: K2B[PDBj]
- J-GLOBAL: J73F
